acyl-CoA hydrolysis

Organism: Arabidopsis thaliana
Source: AraCyc 15.0

Identifier: PWY-5148
Synonyms: acyl-CoA thioesterase pathway
Pathway class: Fatty Acid and Lipid Biosynthesis
Evidence: experimental
References: PMID 14660652

Summary:
Acyl-CoA thioesterase hydrolyzes fatty acyl-CoAs to free fatty acids. In eukaryotes, the enzyme activity has been detected in the cytosol, ER, mitochondrion and peroxisome. In prokaryotes, the enzymes activity is localized in the periplasm and cytosol. The physiological roles of acyl-CoA thioesterase remain unclear. Works in animal and yeast shed some preliminary clue about the involvement of the enzyme in fatty acid oxidation. ACH2 is the first cloned plant acyl-CoA thioesterase[PMID 14660652]. The gene is highly expressed in mature tissues rather than in germinating seedlings where fatty acid beta-oxidation predominantly occurs. It indicates the role of ACH2 is not linked to fatty acid oxidation.

Reactions in order:
1. a 2,3,4-saturated fatty acyl CoA + H2O => a 2,3,4-saturated fatty acid + coenzyme A + H+ (EC 3.1.2.2; THIOESTER-RXN)
   enzyme: palmitoyl-CoA hydrolase, encoded by AT4G00520.2; evidence: computational
   enzyme: acyl-CoA thioesterase, encoded by AT1G01710.1; evidence: experimental, PMID 14660652. Note: The recombinant Arabidopsis acyl-CoA thioesterase (encoded by ACH2) hydrolyzes both medium and long chain fatty acyl-CoAs. It has highest activity towards long chain fatty acyl-CoAs. Maximum rates were found with palmitoleoyl-CoA. The enzyme is insensitive to feedback inhibition by free coenzyme A. The ACH2 gene is highly expressed in mature tissues rather than in germinating seedlings where fatty acid beta-oxidation predominantly occurs. It indicates the role of the Arabidopsis ACH2, unlike what was suggested for the animal and yeast homologs, is not linked to fatty acid oxidation.

Genes (9): AT4G00520, AT1G01710, AT2G30720, AT5G48370, AT3G61200, AT3G16175, AT1G52191, AT1G04290, AT2G29590
